Organism: Mus musculus

Ligands in cell-cell communication lists:
- Apoa1 (Apolipoprotein A-I): listed by NicheNet v1; predicted
- Klk1b22 (Kallikrein 1-related peptidase b22): listed by NicheNet v1; predicted
- Pcdh1: listed by NicheNet v1; predicted

Receptor: Olfr410